ABRACL (Homo sapiens): relations recorded in Comparative Toxicogenomics Database
Pathway Commons computed the links between genes from records about chemicals. Many just mean that two genes share a chemical or a treatment in the cited papers.

ABRACL has its expression controlled by FGF2 [PMID 37664457]; INS [PMID 28628672].
ABRACL has its state changed by AQP7 [PMID 11972053, 32406909]; AQP9 [PMID 11972053, 19341753, 32406909]; AS3MT [PMID 28537708, 32406909]; CTSL [PMID 23968587, 32406909]; GSTO1 [PMID 16930657, 32406909]; PNP [PMID 12928150, 19248796, 32406909]; SLCO1B1 [PMID 16479312, 32406909].
ABRACL is affected by 17beta-estradiol [PMID 20106945]; 2,3,7,8-tetrachlorodibenzodioxine [PMID 20106945, 21632981, 26238291]; 2-palmitoylglycerol [PMID 37199045]; 3-isobutyl-1-methyl-7H-xanthine [PMID 28628672]; Delta(9)-tetrahydrocannabinol [PMID 18454173]; Lactic Acid [PMID 30851411]; N(alpha)-methyl-L-tryptophan [PMID 31054353]; Resveratrol [PMID 23557933]; aflatoxin B1 [PMID 20106945, 21632981, 22100608]; all-trans-retinoic acid [PMID 33167477]; arsenite(3-) [PMID 32406909]; benzo[a]pyrene [PMID 20106945, 21632981, 21871943, 26238291, 27901495, 32234424]; bisphenol A [PMID 25047013, 28628672, 31601247, 33243503, 37567409]; carbamazepine [PMID 25979313]; cobalt dichloride [PMID 19320972]; cyclosporin A [PMID 20106945, 21632981, 25562108]; dexamethasone [PMID 28628672]; fulvestrant [PMID 31601247]; indometacin [PMID 28628672]; ivermectin [PMID 32959892]; ketoconazole [PMID 36621641]; paracetamol [PMID 29067470]; quercetin [PMID 21632981]; sodium arsenite [PMID 28595984, 29301061, 34032870]; testosterone [PMID 33359661].
ABRACL is affected by tris(2-butoxyethyl) phosphate [PMID 29024780]; urethane [PMID 28818685]; valproic acid [PMID 29154799].
ABRACL is in a complex with G3BP1.